MNXR123806: RXN8J2-2.c

Reaction: (S)-malyl alpha-D-glucosaminide + acetate = (S)-malyl N-acetyl-alpha-D-glucosaminide + H2O
Mass and charge balanced.
Compounds:
- (S)-malyl alpha-D-glucosaminide (MNXM1092994; chebi:64871), C10H16NO9, charge -1, SMILES [NH3+][C@H]1[C@@H](O[C@@H](CC(=O)[O-])C(=O)[O-])O[C@H](CO)[C@@H](O)[C@@H]1O
- acetate (MNXM26; chebi:30089), C2H3O2, charge -1, SMILES CC(=O)[O-]
- (S)-malyl N-acetyl-alpha-D-glucosaminide (MNXM12189; chebi:64870), C12H17NO10, charge -2, SMILES CC(=O)N[C@H]1[C@@H](O[C@@H](CC(=O)[O-])C(=O)[O-])O[C@H](CO)[C@@H](O)[C@@H]1O
- H2O (WATER; mnx:WATER), H2O, charge 0, SMILES [H]O[H]
EC numbers: 3.5.1.M15

The same reaction in each source database:
- MetaCyc RXN8J2-2: (S)-malyl N-acetyl-alpha-D-glucosaminide + H2O => (S)-malyl alpha-D-glucosaminide + acetate
- Rhea 33411: (S)-malyl N-acetyl-alpha-D-glucosaminide + H2O = (S)-malyl alpha-D-glucosaminide + acetate
- ModelSEED rxn27004 (RXN8J2-2.c): H2O + GlcNAc-Mal = Acetate + GlcN-Mal
